MNXR196433: reaction in the MetaNetX namespace

Reaction: (1R,6R)-1,4,5,5a,6,9-hexahydrophenazine-1,6-dicarboxylate + 2 H(+) + 2 H2O = 2 (1R,6S)-6-amino-5-oxocyclohex-2-ene-1-carboxylate
Mass and charge balanced.
Compounds:
- (1R,6R)-1,4,5,5a,6,9-hexahydrophenazine-1,6-dicarboxylate (MNXM1372572; chebi:131971), C14H12N2O4, charge -2, SMILES O=C([O-])[C@@H]1C=CCC2=C1N=C1CC=C[C@@H](C(=O)[O-])[C@@H]1N2
- H(+) (MNXM1; mnx:PROTON), H, charge 1, SMILES [H+]
- H2O (WATER; mnx:WATER), H2O, charge 0, SMILES [H]O[H]
- (1R,6S)-6-amino-5-oxocyclohex-2-ene-1-carboxylate (MNXM4158; chebi:60862), C7H9NO3, charge 0, SMILES [NH3+][C@@H]1C(=O)CC=C[C@H]1C(=O)[O-]
EC numbers: 2.5.1

The same reaction in each source database:
- KEGG R11493: 2 (1R,6S)-6-Amino-5-oxocyclohex-2-ene-1-carboxylate <=> (1R,6R)-1,4,5,5a,6,9-Hexahydrophenazine-1,6-dicarboxylate + 2 H2O
- MetaCyc RXN-9034: 2 (1R,6S)-6-amino-5-oxocyclohex-2-ene-1-carboxylate = (1R,6R)-1,4,5,5a,6,9-hexahydrophenazine-1,6-dicarboxylate + 2 H2O + 2 H+
